ureidoglycolate dehydrogenase (Ureidoglycolate dehydrogenase, allD, UniProt P77555)

Organism: Escherichia coli K-12
EC: 1.1.1.350
Copies in the complex: 2

Reactions catalysed
(S)-Ureidoglycolic acid + NAD => Hydrogen Ion + NADH + Oxalureate

Function
Involved in oxidoreductase activity. Involved in the anaerobic utilization of allantoin.